N,N'-((5-(2-amino-5-(2-methylpropyl)-4-thiazolyl)-2-furanyl)phosphinylidene)bis(alanine) diethyl ester
Homo sapiens, Comparative Toxicogenomics Database, MeSH C502805

N,N'-((5-(2-amino-5-(2-methylpropyl)-4-thiazolyl)-2-furanyl)phosphinylidene)bis(alanine) diethyl ester results in decreased activity of protein:
- FBP2 (PMID 21126019)
